ABRAXAS1 (family with sequence similarity 175, member A)
Signalling relations curated in SPIKE. Organism: Homo sapiens.

Member of: UIMCI-BRCA1-BARD1 (complex); Abraxas-BRCA1 (complex)
Upstream: ATM regulates (effect not stated) ABRAXAS1 by phosphorylation [Matsuoka 2007, PMID 17525332]
Interacts with: BRCA1 [PMID 17525340, 17643121]; RBBP8 (IP) [PMID 17525340]; UIMC1 (IP) [PMID 17525340]; RAD51 [PMID 17525340]